DDT
Gasterosteus aculeatus, Comparative Toxicogenomics Database, MeSH D003634

DDT metabolite results in increased activity of protein:
- ESR1 (PMID 24689804)
